IFNL3+IFNLR1+IL10RB
Organism: Homo sapiens
Identifier: complex of Q08334_Q8IU57_Q8IZI9

Regulation collected from pathway and interaction resources:
Signalling regulators without a cited paper, each acts on IFNL3+IFNLR1+IL10RB: IFNL3 [CellPhoneDB]

Intercellular roles and location: receptor, transmembrane